# Compound WIN VIII
KEGG compound C06491
Also called: 5-(5-(2,6-Dichloro-4-(4,5-dihydro-2-oxazolyl)phenoxy)pentyl)-3-(hydroxyethyloxymethyleneoxymethyl)isoxazole

Properties
Formula: C21H26Cl2N2O6
Exact mass: 472.1168
Mol weight: 473.3469

Cross-references
PubChem: 8722
ChEBI: 190277
PDB-CCD: W42[PDBj]
NIKKAJI: J470.568H
